Rbm42 (MGI:MGI:1915285)
GO-CAM causal activity model. Organism: Mus musculus.

Annotated activities:
- Rbm42 acts causally upstream of or within negative regulation of mRNA splicing, via spliceosome [PMID 23636947]